Pathway: (R)-pantothenate biosynthesis
Organism: Chlorobium phaeobacteroides (strain BS1)

Class: Cofactor biosynthesis

Sub-pathway: (R)-pantoate from 3-methyl-2-oxobutanoate
Step 1 of 2: 3-methyl-2-oxobutanoate hydroxymethyltransferase, gene panB (Cphamn1_1008), UniProt B3EQ18, EC 2.1.2.11
  (6R)-5,10-methylene-5,6,7,8-tetrahydrofolate + 3-methyl-2-oxobutanoate + H2O = 2-dehydropantoate + (6S)-5,6,7,8-tetrahydrofolate [RHEA:11824]
  Cofactors: Mg(2+)
  Location: Cytoplasm
  Evidence for the pathway: by sequence model

Sub-pathway: beta-alanine from L-aspartate
Step 1 of 1: Aspartate 1-decarboxylase, gene panD (Cphamn1_0412), UniProt B3ELP8, EC 4.1.1.11
  L-aspartate + H(+) = beta-alanine + CO2 [RHEA:19497]
  Cofactors: pyruvate
  Location: Cytoplasm
  Evidence for the pathway: by sequence model

Sub-pathway: (R)-pantothenate from (R)-pantoate and beta-alanine
Step 1 of 1: Pantothenate synthetase, gene panC (Cphamn1_0553), UniProt B3EMN7, EC 6.3.2.1
  (R)-pantoate + beta-alanine + ATP = (R)-pantothenate + AMP + diphosphate + H(+) [RHEA:10912]
  Location: Cytoplasm
  Evidence for the pathway: by sequence model
